L-lysine biosynthesis via DAP pathway in Pseudomonas syringae pv. tomato (strain ATCC BAA-871 / DC3000)

Class: Amino-acid biosynthesis

Sub-pathway: (S)-tetrahydrodipicolinate from L-aspartate
Step 4 of 4: 4-hydroxy-tetrahydrodipicolinate reductase, gene dapB (PSPTO_4503), UniProt Q87WP2, EC 1.17.1.8
  (S)-2,3,4,5-tetrahydrodipicolinate + NAD(+) + H2O = (2S,4S)-4-hydroxy-2,3,4,5-tetrahydrodipicolinate + NADH + H(+) [RHEA:35323]
  (S)-2,3,4,5-tetrahydrodipicolinate + NADP(+) + H2O = (2S,4S)-4-hydroxy-2,3,4,5-tetrahydrodipicolinate + NADPH + H(+) [RHEA:35331]
  Location: Cytoplasm
  Function: Catalyzes the conversion of 4-hydroxy-tetrahydrodipicolinate (HTPA) to tetrahydrodipicolinate.
  Evidence for the pathway: by sequence model

Sub-pathway: LL-2,6-diaminopimelate from (S)-tetrahydrodipicolinate (succinylase route)
Step 3 of 3: Succinyl-diaminopimelate desuccinylase, gene dapE (PSPTO_1523), UniProt Q886Q4, EC 3.5.1.18
  N-succinyl-(2S,6S)-2,6-diaminopimelate + H2O = (2S,6S)-2,6-diaminopimelate + succinate [RHEA:22608]
  Cofactors: Zn(2+), Co(2+)
  Evidence for the pathway: by sequence model

Sub-pathway: DL-2,6-diaminopimelate from LL-2,6-diaminopimelate
Step 1 of 1: Diaminopimelate epimerase, gene dapF (PSPTO_0224), UniProt Q88B09, EC 5.1.1.7
  (2S,6S)-2,6-diaminopimelate = meso-2,6-diaminopimelate [RHEA:15393]
  Location: Cytoplasm
  Evidence for the pathway: by sequence model
